iEC042_1314: Threonine and Lysine Metabolism
Organism: Escherichia coli 042
19 reactions and 19 genes.

reaction | equation | compartment | EC | gene rule | PMID
Aspartate kinase | L-Aspartate + ATP <-> 4-Phospho-L-aspartate + ADP | cytosol | 2.7.2.4 | thrA [EC042_0001] or metL [EC042_4314] or lysC [EC042_4393] | -
Aspartate-semialdehyde dehydrogenase | L-Aspartate 4-semialdehyde + NADP+ + Phosphate <-> 4-Phospho-L-aspartate + H+ + NADPH | cytosol | 1.2.1.11 | asd [EC042_3700] | -
L-allo-threonine dehydrogenase | L-Allo-threonine + NADP+ <-> L-2-Amino-3-oxobutanoate + H+ + NADPH | cytosol | 1.1.1.381 | ydfG [EC042_1671] | -
L-2-amino-3-oxobutanoate decarboxylation (spontaneous) | L-2-Amino-3-oxobutanoate + H+ -> Aminoacetone + CO2 | cytosol | 1.1.1.381 | none (spontaneous) | -
Aminopropanol dehydrogenase reversible | Aminoacetone + H+ + NADH <-> 1-Aminopropan-2-ol + NAD+ | cytosol | 2.3.1.37, 1.1.1.75 | gldA [EC042_4321] | -
Homoserine dehydrogenase (NADPH) | L-Homoserine + NADP+ <-> L-Aspartate 4-semialdehyde + H+ + NADPH | cytosol | 1.1.1.3 | metL [EC042_4314] or thrA [EC042_0001] | -
Dihydrodipicolinate synthase | L-Aspartate 4-semialdehyde + Pyruvate -> 2,3-Dihydrodipicolinate + 2 H2O + H+ | cytosol | - | dapA [EC042_2679] | -
Dihydrodipicolinate reductase (NADPH) | 2,3-Dihydrodipicolinate + H+ + NADPH -> NADP+ + 2,3,4,5-Tetrahydrodipicolinate | cytosol | 1.3.1.26 | dapB [EC042_0033] | -
Tetrahydrodipicolinate succinylase | H2O + Succinyl-CoA + 2,3,4,5-Tetrahydrodipicolinate -> CoA + N-Succinyl-2-L-amino-6-oxoheptanedioate | cytosol | 2.3.1.117 | dapD [EC042_0164] | -
Succinyldiaminopimelate transaminase | 2-Oxoglutarate + N-Succinyl-LL-2,6-diaminoheptanedioate <-> L-Glutamate + N-Succinyl-2-L-amino-6-oxoheptanedioate | cytosol | 2.6.1.17 | argD [EC042_3622] | -
Homoserine kinase | ATP + L-Homoserine -> ADP + H+ + O-Phospho-L-homoserine | cytosol | 2.7.1.39 | thrB [EC042_0002] | -
Threonine synthase | H2O + O-Phospho-L-homoserine -> Phosphate + L-Threonine | cytosol | 4.2.3.1 | thrC [EC042_0003] | -
Threonine aldolase | L-Threonine -> Acetaldehyde + Glycine | cytosol | 4.1.2.5, 4.1.2.48 | glyA [EC042_2755] or ltaE [EC042_0962] | -
Phospho-L-threonine phosphatase (periplasmic) | H2O + L-Threonine O-3-phosphate -> Phosphate + L-Threonine | periplasm | 3.1.3 | aphA [EC042_4424] | -
Succinyl-diaminopimelate desuccinylase | H2O + N-Succinyl-LL-2,6-diaminoheptanedioate -> LL-2,6-Diaminoheptanedioate + Succinate | cytosol | 3.5.1.18 | dapE [EC042_2672] | -
Diaminopimelate epimerase | LL-2,6-Diaminoheptanedioate <-> Meso-2,6-Diaminoheptanedioate | cytosol | 5.1.1.7 | dapF [EC042_4189] | -
Diaminopimelate decarboxylase | Meso-2,6-Diaminoheptanedioate + H+ -> CO2 + L-Lysine | cytosol | 4.1.1.20 | lysA [EC042_3036] | -
Lysine decarboxylase | H+ + L-Lysine -> 1,5-Diaminopentane + CO2 | cytosol | 4.1.1.18 | ldcC [EC042_0184] | -
L-allo-Threonine Aldolase | L-Allo-threonine -> Acetaldehyde + Glycine | cytosol | - | glyA [EC042_2755] or ltaE [EC042_0962] | -